MNXR149413: reaction in the MetaNetX namespace

Reaction: loganate (MNXM2252) = 10-Deoxygeniposidic acid (MNXM6046)
Not balanced or not checked.
Compounds:
- loganate (MNXM2252; chebi:18052), C16H23O10, charge -1, SMILES C[C@@H]1[C@H]2[C@H](O[C@@H]3O[C@H](CO)[C@@H](O)[C@H](O)[C@H]3O)OC=C(C(=O)[O-])[C@H]2C[C@@H]1O
- 10-Deoxygeniposidic acid (MNXM6046; chebi:695), C16H22O9, charge 0, SMILES CC1=CC[C@@H]2C(C(=O)O)=CO[C@@H](O[C@@H]3O[C@H](CO)[C@@H](O)[C@H](O)[C@H]3O)[C@H]12

The same reaction in each source database:
- KEGG R05898: Loganate <=> 10-Deoxygeniposidic acid
